gly-12, Protein GLY-12 (Caenorhabditis elegans)

Lipid-related gene in the LIPID MAPS Proteome Database (LMP008040). Gene ID 181005. UniProt G5EBG7, Q8MQ38.

Synonyms: CELE_F48E3.1
GO function: alpha-1,3-mannosylglycoprotein 2-beta-N-acetylglucosaminyltransferase activity (IDA)
GO process: protein N-linked glycosylation (IDA)
GO component: Golgi medial cisterna (ISS); perinuclear region of cytoplasm (IDA)
Domains: Glycosyl transferase, family 13; Nucleotide-diphospho-sugar transferases